Candidate Homo sapiens genes, from OCR of the figure and alias matching: WDTC1, OFCC1, C2

Caption: Simplified scheme illustrating how CO2 fixed to RuBP by Rubisco is distributed among the resulting two molecules of 3PGA that feed into the photosynthetic Calvin cycle to produce triose phosphates (glyceraldehyde 3-phosphate [G3P]) for carbohydrate synthesis or RuBP regeneration. The contrasting oxygenation reaction of Rubiscos produces 2-phosphoglycolate (2PG), which requires the photorespiratory pathway to recycle it back to 3PGA. Photorespiration is a complex pathway that involves four subcellular compartments and multiple enzymatic steps (represented by dashed lines), requires additional energy (ATP), and results in a loss of fixed CO2 in the mitochondria ().
Paper: Advancing Our Understanding and Capacity to Engineer Nature’s CO2-Sequestering Enzyme, Rubisco. Spencer M. Whitney, et al. Plant Physiol. 2011 Jan;155(1):27-35. PMC3075749, Figure 3
Pathway figure: Advancing Our Understanding and Capacity to Engineer Nature’s CO2-Sequestering Enzyme, Rubisco
